# Heterotrimeric G protein complex (GNG2, GNB1, GNAS)

Organism: Homo sapiens

## Subunits
Guanine nucleotide-binding protein G(s) subunit alpha isoforms short (GNAS, UniProt P63092). Guanine nucleotide-binding proteins (G proteins) are involved as modulators or transducers in various transmembrane signaling systems. The G(s) protein is involved in hormonal regulation of adenylate cyclase:it activates the cyclase in response to beta-adrenergic stimuli
Guanine nucleotide-binding protein G(I)/G(S)/G(T) subunit beta-1 (GNB1, UniProt P62873). Guanine nucleotide-binding proteins (G proteins) are involved as a modulator or transducer in various transmembrane signaling systems. The beta and gamma chains are required for the GTPase activity, for replacement of GDP by GTP, and for G protein-effector interaction.
Gγ (GNG2, UniProt P59768). Guanine nucleotide-binding protein G(I)/G(S)/G(O) subunit gamma-2 is a guanine nucleotide-binding proteins (G protein) involved as a modulator or transducer in various transmembrane signaling systems. The beta and gamma chains are required for the GTPase activity, for replacement of GDP by GTP, and for G protein- effector interaction